STX1A (syntaxin 1A (brain))
Signalling relations curated in SPIKE. Organism: Homo sapiens.

Upstream: DAPK1 regulates (effect not stated) STX1A by phosphorylation [Tian 2003, PMID 12730201]
Upstream: SEPTIN5 regulates (effect not stated) STX1A. Extracted automatically from Kegg XML filespath:hsa05020
Interacts with: VIM (IP) [PMID 16169070]; CCSER2 (Y2H) [PMID 16169070, 17145710]; TRDMT1 (IP) [PMID 16169070]; SNAP25 (IP) [PMID 16169070]